Reaction: Hepatotoxins + Glutathione <=> R-S-Glutathione
KEGG reaction R11905

[Equation]
Hepatotoxins + Glutathione <=> R-S-Glutathione

[Compounds]
* Glutathione (C00051, C10H17N3O6S)
* R-S-Glutathione (C02320, C10H16N3O6SR)
* Hepatotoxins (C21758)

[Substrate-product pairs]
* Glutathione / R-S-Glutathione (RC00948)

[Pathways]
* Drug metabolism - other enzymes (map00983)

[Enzymes]
* glutathione transferase (EC 2.5.1.18)

[Orthologs]
* glutathione S-transferase (GST, gst, K00799): human GSTO2, GSTA5, GSTT4, GSTA1, GSTA2, GSTA3, GSTA4, GSTM1, GSTM2, GSTM3, GSTM4, GSTM5, GSTP1, GSTT1, GSTT2, MGST1, MGST2, MGST3, GSTT2B, GSTO1; budding yeast GTT1, URE2; Arabidopsis GSTF7, GSTF6, GSTF5, GSTF4, GSTU18, ERD9, GSTU24, GSTU25, GSTU26, GSTU13, GSTU14, GSTF14, GSTU28, GSTU15, GSTU16, AT1G65820, GSTU12, GSTU11, GSTU10, GSTU23, GSTU22, GSTU21, GSTU20, GSTU19, GSTF3, GSTU7, GSTU6, GSTU5, GSTU4, GSTU3, GSTU2, GSTU1, GSTF9, GSTF10, GSTF8, GSTF11, GSTU8, GSTU27, GSTL2, ATGSTF13, GSTF2, GSTL1, GSTL3, GSTF12, GSTT1, GSTT3, GSTT2, GSTU9; E. coli gstB, gstA, yfcF
* glutathione S-transferase P (GSTP, K23790): human GSTP1

[Comment]
* detoxification
* unclear reaction
